Raynaud Phenomenon
Organism: Homo sapiens
Source: DisGeNet, disease

Members (3):
- GSTM1, GSTT1, IFNA2